Candidate Homo sapiens genes, from OCR of the figure and alias matching: FASLG, CASP10, CASP2, IL1B, IL18, TNF, CASP14, CASP8, CASP9, RIPK3, CASP4, CASP3, CASP1, CASP12, KRR1, IL1A, CASP7, CASP5, CASP6, IL33

Caption: Autophagy has a complex relationship with various modes of cell death, including regulated (e.g., apoptosis, pyroptosis, and necroptosis) and catastrophic (e.g., necrosis) types of cell death. Autophagy has been implicated in association with caspase-independent cell death in apoptosis-compromised cells leading to necrosis and necroptosis. Furthermore, autophagy has been implicated as an inhibitor of both apoptosis and necrosis by preserving cellular functions, removing toxic debris, and maintaining cellular energy charge. Nevertheless, proapoptotic roles of autophagy have also been reported. Proinflammatory stimuli can activate inflammasome-dependent caspase-1 activation leading to proinflammatory cytokines maturation. Excess activation of this pathway can lead to pyroptotic cell death. Mitochondrial dysfunction plays a key role in both apoptosis signaling and the activation of the inflammasome pathway. Autophagy can influence these pathways through modulation of the mitochondrial pool. The relationships between autophagy and necroptosis or pyroptosis require further elucidation.
Paper: The Impact of Autophagy on Cell Death Modalities. Stefan W. Ryter, et al. Int J Cell Biol. 2014;2014:502676. PMC3932252, Figure 3
Pathway figure: Autophagy has a complex relationship with various modes of cell death, including regulated (e.g., apoptosis, pyroptosis, and necroptosis) and catastrophic (e.g., necrosis) types of cell death
